serplulimab
Type: antibody, approved drug

Targets:
1. programmed cell death 1 (CD279) [PDCD1] (antibody, antagonist, selective; pIC50 8.2; human; PMID 34972111)
2. programmed cell death 1 (CD279) [PDCD1] (antibody, antagonist, selective; pIC50 8.4; human; PMID 34972111)
3. programmed cell death 1 (CD279) [PDCD1] (antibody, binding, selective; pKd 8.6; human; PMID 34972111)
4. programmed cell death 1 (CD279) [PDCD1] (antibody, binding, selective; pKd 8.4; human; PMID 34972111)